Pathway: adenosylcobalamin biosynthesis
Organism: Escherichia coli (strain SMS-3-5 / SECEC)

Class: Cofactor biosynthesis

Sub-pathway: adenosylcobalamin from cob(II)yrinate a,c-diamide
Step 7 of 7: Adenosylcobinamide-GDP ribazoletransferase, gene cobS (EcSMS35_1132), UniProt B1LPV6, EC 2.7.8.26
  alpha-ribazole + adenosylcob(III)inamide-GDP = adenosylcob(III)alamin + GMP + H(+) [RHEA:16049]
  alpha-ribazole 5'-phosphate + adenosylcob(III)inamide-GDP = adenosylcob(III)alamin 5'-phosphate + GMP + H(+) [RHEA:23560]
  Cofactors: Mg(2+)
  Location: Cell inner membrane; Multi-pass membrane protein
  Evidence for the pathway: by sequence model

Sub-pathway: precorrin-2 from uroporphyrinogen III
Step 1 of 1: Siroheme synthase, gene cysG (EcSMS35_3650), UniProt B1LHG9, EC 2.1.1.107, 1.3.1.76, 4.99.1.4
  uroporphyrinogen III + 2 S-adenosyl-L-methionine = precorrin-2 + 2 S-adenosyl-L-homocysteine + H(+) [RHEA:32459]
  precorrin-2 + NAD(+) = sirohydrochlorin + NADH + 2 H(+) [RHEA:15613]
  siroheme + 2 H(+) = sirohydrochlorin + Fe(2+) [RHEA:24360]
  Evidence for the pathway: by sequence model

Sub-pathway: sirohydrochlorin from precorrin-2
Step 1 of 1: Siroheme synthase, gene cysG (EcSMS35_3650), UniProt B1LHG9, EC 2.1.1.107, 1.3.1.76, 4.99.1.4
  uroporphyrinogen III + 2 S-adenosyl-L-methionine = precorrin-2 + 2 S-adenosyl-L-homocysteine + H(+) [RHEA:32459]
  precorrin-2 + NAD(+) = sirohydrochlorin + NADH + 2 H(+) [RHEA:15613]
  siroheme + 2 H(+) = sirohydrochlorin + Fe(2+) [RHEA:24360]
  Function: Multifunctional enzyme that catalyzes the SAM-dependent methylations of uroporphyrinogen III at position C-2 and C-7 to form precorrin-2 via precorrin-1. Then it catalyzes the NAD-dependent ring dehydrogenation of precorrin-2 to yield sirohydrochlorin. Finally, it catalyzes the ferrochelation of sirohydrochlorin to yield siroheme.
  Evidence for the pathway: by sequence model
